EC 3.1.3 (BRENDA)
KEGG pathways: Biosynthesis of secondary metabolites; Ether lipid metabolism; Fructose and mannose metabolism; Glycolysis / Gluconeogenesis; Inositol phosphate metabolism; Microbial metabolism in diverse environments; Monoterpenoid biosynthesis; Nicotinate and nicotinamide metabolism; Purine metabolism; Pyrimidine metabolism; Sphingolipid metabolism; Starch and sucrose metabolism
MetaCyc pathways: (+)-camphor biosynthesis; (-)-camphor biosynthesis; (Kdo)2-lipid A modification (H. pylori); 2-arachidonoylglycerol biosynthesis; 3-phosphoinositide biosynthesis; 3-phosphoinositide degradation; A-factor gamma-butyrolactone biosynthesis; D-myo-inositol (1,4,5,6)-tetrakisphosphate biosynthesis; D-myo-inositol (3,4,5,6)-tetrakisphosphate biosynthesis; D-myo-inositol-5-phosphate metabolism; IM-2 type gamma-butyrolactones biosynthesis; L-ascorbate biosynthesis II (plants, L-gulose pathway); L-ascorbate biosynthesis V (euglena, D-galacturonate pathway); NAD phosphorylation and dephosphorylation; NAD salvage (plants); NAD salvage pathway III (to nicotinamide riboside); NAD(P)/NADPH interconversion; UTP and CTP dephosphorylation I; adenosine nucleotides degradation I; butachlor degradation; ceramide and sphingolipid recycling and degradation (yeast); diethylphosphate degradation; ecdysteroid metabolism (arthropods); erythritol biosynthesis I; erythritol biosynthesis II; geraniol biosynthesis (cytosol); gluconeogenesis III; glucose and glucose-1-phosphate degradation; guanosine nucleotides degradation I; guanosine nucleotides degradation II; guanosine nucleotides degradation III; hygromycin B biosynthesis; juvenile hormone III biosynthesis I; lincomycin A biosynthesis; mannojirimycin biosynthesis; mannosylglucosylglycerate biosynthesis I; mycothiol biosynthesis; paromomycin biosynthesis; phosphatidylinositol biosynthesis I (bacteria); phytate degradation I; roseoflavin biosynthesis; salinosporamide A biosynthesis; serinol biosynthesis; sphingosine and sphingosine-1-phosphate metabolism; starch degradation II; tetrahydromethanopterin biosynthesis; toyocamycin biosynthesis; tunicamycin biosynthesis; virginiae butanolide type gamma-butyrolactones biosynthesis
BRENDA pathways: NAD metabolism; purine metabolism; pyrimidine metabolism; sphingosine metabolism